MNXR124021: TRANS-RXN0-464.cp

Reaction: 5-(2-hydroxyethyl)-4-methylthiazole [side 1] = 5-(2-hydroxyethyl)-4-methylthiazole [side 2]
Mass and charge balanced. Transport between compartments.

The same reaction in each source database:
- MetaCyc TRANS-RXN0-464: 5-(2-hydroxyethyl)-4-methylthiazole [outside] => 5-(2-hydroxyethyl)-4-methylthiazole [inside]
- ModelSEED rxn29192 (TRANS-RXN0-464.cp; 4-methyl-5-(2-hydroxyethyl)-thiazole transport): 4-Methyl-5--2-hydroxyethyl-thiazole [inside] = 4-Methyl-5--2-hydroxyethyl-thiazole [outside]
- ModelSEED rxn38785 (4-methyl-5-(2-hydroxyethyl)-thiazole transport (Plasma membrane); 4-methyl-5-(2-hydroxyethyl)-thiazole transport; TRANS-RXN0-464.cp; TRANS-RXNBWI-12.ce): 4-Methyl-5--2-hydroxyethyl-thiazole [outside] = 4-Methyl-5--2-hydroxyethyl-thiazole [inside]
- ModelSEED rxn38787 (4-methyl-5-(2-hydroxyethyl)-thiazole transport (Plastidial membrane); 4-methyl-5-(2-hydroxyethyl)-thiazole transport; TRANS-RXN0-464.cp; TRANS-RXNBWI-14.cd): 4-Methyl-5--2-hydroxyethyl-thiazole [outside] = 4-Methyl-5--2-hydroxyethyl-thiazole [inside]
